# mTOR in cancer
Organism: Homo sapiens
SIGNOR pathway: SIGNOR-MC

Causal relations, from stimulus to outcome:
1. INS (Insulin) [extracellular] up-regulates the activity of INSR [receptor] by binding.
  Evidence (PMID 2550426; Homo sapiens): Our previous studies indicated that amino acid residues 240-250 in the cysteine-rich region of the human insulin receptor alpha-subunit constitute a site in which insulin binds.
2. AminoAcids (stimulus) [extracellular] up-regulates LAMTOR (complex) (indirect); target in mTORC1.
  Evidence (PMID 20381137; Homo sapiens, HEK-293 cell): The trimeric Ragulator complex, which comprises the p18, p14, and MP1 proteins, anchors the Rag GTPases to the lysosome, and, like the Rags, is necessary for mTORC1 activation by amino acids
3. INSR (Insulin receptor) [receptor] up-regulates the activity of IRS1 by phosphorylation at Tyr1229 (SSEDLSAyASISFQK), Tyr896 (EPKSPGEyVNIEFGS).
  Evidence (PMID 12220227; Homo sapiens, adipocyte): Here we show that stimulation by insulin of freshly isolated primary adipocytes resulted in the expected rapid tyrosine phosphorylation of the insulin receptor, IRS-1 and IRS-3. Inhibition of PI 3-kinase enhanced the insulin-stimulated phosphorylation of IRS-1 on (i) Tyr(612) and Tyr(941) (p85 binding sites), concomitant with an increased association of the p85 subunit of PI 3-kinase; (ii) Tyr(896) (a Grb2 binding site); and (iii) Tyr(1229) (an SHP-2 binding site), although little or no binding of SHP-2 to IRS-1 was detectable under any conditions.
4. LAMTOR (complex: LAMTOR5, LAMTOR4, LAMTOR1, LAMTOR3, LAMTOR2) up-regulates the activity of RAGAC (complex) by relocalization; target in mTORC1.
  Evidence (PMID 20381137; Homo sapiens, HEK-293 cell): We identify the trimeric Ragulator protein complex as a new component of the mTORC1 pathway that interacts with the Rag GTPases, is essential for localizing them and mTORC1 to the lysosomal surface, and is necessary for the activation of the mTORC1 pathway by amino acids.
5. IRS1 (Insulin receptor substrate 1) up-regulates the activity of PI3K (complex) by binding.
  Evidence (PMID 20966354; Homo sapiens, lung cancer cell): Irs proteins are capable of both regulating and activating pi3k, depending on the cell of origin.
6. RAGAC (complex: RRAGA, RRAGC) up-regulates the activity of mTORC1 (complex) by relocalization.
  Evidence (PMID 20381137; Homo sapiens): The Rag GTPases interact with mTORC1 and are proposed to activate it in response to amino acids by promoting mTORC1 translocation to a membrane-bound compartment that contains the mTORC1 activator, Rheb
7. PI3K (complex: PIK3R1, PIK3CA) up-regulates the quantity of PIP3 (small molecule) [receptor] by chemical modification.
  Evidence (PMID 24647478; Homo sapiens): Stimulation of tyrosine kinase receptors initiates a signaling cascade that activates pi3k. Activated pi3k uses pip2 to generate pip3, 24647478
8. mTORC1 (complex: MTOR, RPTOR, DEPTOR, AKT1S1, MLST8) up-regulates MYC [nuclear factor] (indirect).
  Evidence (PMID 24856037; Homo sapiens): MTORC1 and mTORC2 converge on c-Myc to control metabolic reprogramming in cancer. mTORC1 and mTORC2 conspire to link growth factor receptor–PI3K signaling with c-Myc-dependent metabolic reprogramming by controlling both c-Myc levels and activity
9. mTORC1 (complex) up-regulates Proliferation (phenotype) (indirect).
  Evidence (PMID 20508131; Homo sapiens, HEK-293 cell): The mammalian target of rapamycin complex 1 (mTORC1) integrates mitogen and nutrient signals to control cell proliferation and cell size.
10. PIP3 (small molecule) [receptor] up-regulates the activity of mTORC2 (complex) by chemical activation.
  Evidence (PMID 26293922; Homo sapiens): PtdIns(3,4,5)P3, but not other PtdInsPn species, interacts with SIN1-PH to release its inhibition on the mTOR kinase domain, thereby triggering mTORC2 activation
11. PIP3 (small molecule) [receptor] up-regulates the activity of PDPK1 by relocalization.
  Evidence (PMID 21798082; Homo sapiens): Pip3 acts in turn as a docking site for two kinases, phosphoinositide-dependent kinase 1 (PDK1) and AKT, and the subsequent phosphorylation of AKT at serine 308 by PDK1, leading to AKT activation.
12. PIP3 (small molecule) [receptor] up-regulates the activity of PDPK1 by chemical activation.
  Evidence (PMID 9094314; in vitro): We tested the kinase in the presence of several inositol phospholipids and found that only low micromolar concentrations of the D enantiomers of either phosphatidylinositol 3,4,5-triphosphate (PtdIns(3,4,5)P3) or PtdIns(3,4)P2 were effective in potently activating the kinase, which has been named PtdIns(3,4,5)P3-dependent protein kinase-1 (PDK1)
13. MYC (Myc proto-oncogene protein) [nuclear factor] up-regulates Proliferation (phenotype) (indirect).
  Evidence (PMID 9552384; Homo sapiens): C-myc has emerged as one of the central regulators of mammalian cell proliferation.
14. PDPK1 (3-phosphoinositide-dependent protein kinase 1) up-regulates the activity of AKT (protein family) by phosphorylation at Thr308 (KDGATMKtFCGTPEY).
  Evidence (PMID 12808134; Mus musculus): Akt1 and akt2 are phosphorylated and activated by the protein kinase pdk1 at thr-308 or thr-309, respectively, in the activation t-loop, and further activation occurs through phosphorylation at ser-473 or ser-474, respectively. In this paper, we demonstrate that this is indeed the case, and report the purification and initial characterization of a 3 phosphoinositide-dependent protein kinase, pdk1, which activates pkb by phosphorylating it at thr308. Akt is directly phosphorylated and activated by pdk1. Akt/pkb activation requires the phosphorylation of thr308 in the activation loop by the phosphoinositide-dependent kinase 1 (pdk1).
  Evidence (PMID 15743829; Homo sapiens): 3-phosphoinositide-dependent kinase 1 (PDK1) phosphorylates the activation loop of a number of protein serine/threonine kinases of the AGC kinase superfamily, including protein kinase B (PKB; also called Akt),
  Evidence (PMID 15718470; Homo sapiens): Akt/PKB activation requires the phosphorylation of Thr308 in the activation loop by the phosphoinositide-dependent kinase 1 (PDK1) and Ser473 within the carboxyl-terminal hydrophobic motif by an unknown kinase.
15. mTORC2 (complex: MTOR, EEF1A1, PRR5, RICTOR, DEPTOR, MLST8) up-regulates MYC [nuclear factor] (indirect).
  Evidence (PMID 24856037; Homo sapiens): MTORC1 and mTORC2 converge on c-Myc to control metabolic reprogramming in cancer. mTORC1 and mTORC2 conspire to link growth factor receptor–PI3K signaling with c-Myc-dependent metabolic reprogramming by controlling both c-Myc levels and activity
16. mTORC2 (complex) up-regulates the activity of AKT (protein family) by phosphorylation at Ser473 (RPHFPQFsYSASGTA), Ser477 (PQFSYSAsGTA), Thr450 (TAQMITItPPDQDDS), Thr479 (FSYSASGtA).
  Evidence (PMID 15718470; Homo sapiens, HT-29 cell, A-549 cell): The rictor-mtor complex directly phosphorylated akt/pkb on ser473 in vitro and facilitated thr308 phosphorylation by pdk1
  Evidence (PMID 24670654; Homo sapiens, MCF-7 cell): Phosphorylation of S477 and T479 at the Akt extreme carboxy terminus by cyclin-dependent kinase 2 (Cdk2)/cyclin A or mTORC2, under distinct physiological conditions, promotes Akt activation through facilitating, or functionally compensating for, S473 phosphorylation
  Evidence (PMID 21592956; Homo sapiens, blood platelet): Protein kinase B (PKB, Akt) is a Ser/Thr kinase involved in the regulation of cell survival, proliferation, and metabolism and is activated by dual phosphorylation on Thr(308) in the activation loop and Ser(473) in the hydrophobic motif. It plays a contributory role to platelet function, although little is known about its regulation. In this study, we investigated the role of the mammalian target of rapamycin complex (mTORC)-2 in Akt regulation using the recently identified small molecule ATP competitive mTOR inhibitors PP242 and Torin1.
  Evidence (PMID 18566586; Mus musculus, MEF cell): MTORC2 phosphorylates newly synthesized Akt at the TM (Thr450) site to facilitate carboxyl-terminal folding and to stabilize Akt
17. AKT (protein family: AKT1, AKT2, AKT3) down-regulates the activity of TSC (complex) by phosphorylation.
  Evidence (PMID 19593385; Mus musculus, 3T3-L1 cell): In examining the requirements for different Akt-mediated phosphorylation sites on TSC2, we find that only TSC2 mutants lacking all five previously identified Akt sites fully block insulin-stimulated mTORC1 signaling in reconstituted Tsc2 null cells, and this mutant also inhibits adipogenesis
18. TSC (complex: TSC2, TSC1) down-regulates the activity of RHEB as a GTPase-activating protein.
  Evidence (PMID 15340059; Homo sapiens): Tsc2 functions as a gap to inhibit rheb activity. Tsc2 displays gap (gtpase-activating protein) activity specifically towards the small g protein rheb and inhibits its ability to stimulate the mtor signaling pathway. It has recently been shown that tsc2 has gtpase-activating protein (gap) activity towards the ras family small gtpase rheb (ras homolog enriched in brain), and tsc1/2 antagonizes the mtor signaling pathway via stimulation of gtp hydrolysis of rheb.
19. RHEB (GTP-binding protein Rheb) up-regulates the activity of mTORC1 (complex).
  Evidence (PMID 19222999; Homo sapiens): Recent studies document that Rheb activates mTORC1 via direct, GTP-dependent interaction with the peptidyl-prolyl-cis/trans-isomerase FKBP38, which is proposed to act as an inhibitor of mTORC1.

Genes: AKT1, AKT1S1, AKT2, AKT3, DEPTOR, EEF1A1, INS, INSR, IRS1, LAMTOR1, LAMTOR2, LAMTOR3, LAMTOR4, LAMTOR5, MLST8, MTOR, MYC, PDPK1, PIK3CA, PIK3R1, PRR5, RHEB, RICTOR, RPTOR, RRAGA, RRAGC, TSC1, TSC2